3-(N-phenylamino)-1,2-propanediol 1,2-dioleoyl ester
Rattus norvegicus, Comparative Toxicogenomics Database, MeSH C092835

3-(N-phenylamino)-1,2-propanediol 1,2-dioleoyl ester analog results in increased expression of mRNA:
- Fos (PMID 15501433)

3-(N-phenylamino)-1,2-propanediol 1,2-dioleoyl ester analog results in increased expression of protein:
- Fos (PMID 15501433)

Interactions in context:
- 1-Butanol inhibits the reaction [3-(N-phenylamino)-1,2-propanediol 1,2-dioleoyl ester analog results in increased expression of FOS mRNA] (PMID 15501433)
- Propranolol inhibits the reaction [3-(N-phenylamino)-1,2-propanediol 1,2-dioleoyl ester analog results in increased expression of FOS mRNA] (PMID 15501433)
